S-adenosyl-L-methionine biosynthesis in Escherichia coli (strain 55989 / EAEC)

Class: Amino-acid biosynthesis

Sub-pathway: S-adenosyl-L-methionine from L-methionine
Step 1 of 1: S-adenosylmethionine synthase, gene metK (EC55989_3235), UniProt B7LFK4, EC 2.5.1.6
  L-methionine + ATP + H2O = S-adenosyl-L-methionine + phosphate + diphosphate [RHEA:21080]
  Cofactors: Mg(2+), K(+)
  Location: Cytoplasm
  Evidence for the pathway: by sequence model
